Protoporphyrin-IX biosynthesis in Shewanella putrefaciens (strain CN-32 / ATCC BAA-453)

Class: Porphyrin-containing compound metabolism

Sub-pathway: 5-aminolevulinate from L-glutamyl-tRNA(Glu)
Step 1 of 2: Glutamyl-tRNA reductase, gene hemA (Sputcn32_0800), UniProt A4Y3J7, EC 1.2.1.70
  (S)-4-amino-5-oxopentanoate + tRNA(Glu) + NADP(+) = L-glutamyl-tRNA(Glu) + NADPH + H(+) [RHEA:12344]
  Function: Catalyzes the NADPH-dependent reduction of glutamyl-tRNA(Glu) to glutamate 1-semialdehyde (GSA).
  Evidence for the pathway: by sequence model
Step 2 of 2: Glutamate-1-semialdehyde 2,1-aminomutase, gene hemL (Sputcn32_1119), UniProt A4Y4G4, EC 5.4.3.8
  (S)-4-amino-5-oxopentanoate = 5-aminolevulinate [RHEA:14265]
  Cofactors: pyridoxal 5'-phosphate
  Location: Cytoplasm
  Evidence for the pathway: by sequence model

Sub-pathway: coproporphyrinogen-III from 5-aminolevulinate
Step 2 of 4: Porphobilinogen deaminase, gene hemC (Sputcn32_3587), UniProt A4YBG2, EC 2.5.1.61
  4 porphobilinogen + H2O = hydroxymethylbilane + 4 NH4(+) [RHEA:13185]
  Cofactors: dipyrromethane
  Function: Tetrapolymerization of the monopyrrole PBG into the hydroxymethylbilane pre-uroporphyrinogen in several discrete steps.
  Evidence for the pathway: by sequence model
Step 4 of 4: Uroporphyrinogen decarboxylase, gene hemE (Sputcn32_3406), UniProt A4YAY4, EC 4.1.1.37
  uroporphyrinogen III + 4 H(+) = coproporphyrinogen III + 4 CO2 [RHEA:19865]
  Location: Cytoplasm
  Function: Catalyzes the decarboxylation of four acetate groups of uroporphyrinogen-III to yield coproporphyrinogen-III.
  Evidence for the pathway: by sequence model

Sub-pathway: protoporphyrinogen-IX from coproporphyrinogen-III (O2 route)
Step 1 of 1: Oxygen-dependent coproporphyrinogen-III oxidase, gene hemF (Sputcn32_0030), UniProt A4Y1D3, EC 1.3.3.3
  coproporphyrinogen III + O2 + 2 H(+) = protoporphyrinogen IX + 2 CO2 + 2 H2O [RHEA:18257]
  Cofactors: a divalent metal cation
  Location: Cytoplasm
  Function: Involved in the heme biosynthesis. Catalyzes the aerobic oxidative decarboxylation of propionate groups of rings A and B of coproporphyrinogen-III to yield the vinyl groups in protoporphyrinogen-IX.
  Evidence for the pathway: by sequence model
